Organism: Helicobacter pylori (strain P12)

Member: Serine hydroxymethyltransferase, gene glyA (HPP12_0183), UniProt B6JPT2, EC 2.1.2.1
  (6R)-5,10-methylene-5,6,7,8-tetrahydrofolate + glycine + H2O = (6S)-5,6,7,8-tetrahydrofolate + L-serine [RHEA:15481]
  Cofactors: pyridoxal 5'-phosphate
  Location: Cytoplasm
  Evidence for the pathway: by sequence model

Pathway: tetrahydrofolate interconversion (one-carbon metabolism) in Helicobacter pylori (strain P12).
